AMP biosynthesis via salvage pathway in Corynebacterium aurimucosum (strain ATCC 700975 / DSM 44827 / CIP 107346 / CN-1) (Corynebacterium nigricans)

Class: Purine metabolism

Sub-pathway: AMP from ADP
Step 1 of 1: Adenylate kinase, gene adk (cauri_0438), UniProt C3PL31, EC 2.7.4.3
  AMP + ATP = 2 ADP [RHEA:12973]
  Location: Cytoplasm
  Function: Catalyzes the reversible transfer of the terminal phosphate group between ATP and AMP. Plays an important role in cellular energy homeostasis and in adenine nucleotide metabolism.
  Evidence for the pathway: by sequence model
